Alyref: innate immunity interactions
Curated in InnateDB. Organism: Mus musculus.

Eed physically associates with Alyref (physical association). coimmunoprecipitation, stem cell, embryo, PMID 24457600